Pathway figure: Work model of 181-Rik function in the mitochondria-mediated inflammatory response of microglia
Paper: A lncRNA-encoded mitochondrial micropeptide exacerbates microglia-mediated neuroinflammation in retinal ischemia/reperfusion injury. Xintong Zheng, et al. Cell Death Dis. 2023 Feb;14(2):126. PMC9932084, F10
Candidate Homo sapiens genes, from OCR of the figure and alias matching: STMP1, UCP2, NLRP3, CASP1, GSDMD

Caption: LncRNA 181-Rik is translated into a 47-AA mitochondrial micropeptide Stmp1, which triggers mitochondrial fission and increases MMP and ROS production. As one possible mechanism, these effects may be exerted through the inhibition of Ucp2 expression by Stmp1. These mitochondrial changes contribute to activating microglia as well as the Nlrp3 inflammasome pathway, which results in microglial pyroptosis and the release of cytokines, eventually leading to RGC death during retinal IR injury. S100a8 and S100a9 appear to function downstream of 181-Rik in the activation of inflammasomes.
